Regulator: TBXA2R
Type: protein
Organism: Homo sapiens
Identifier: P21731
Protein name: Thromboxane A2 receptor

Targets:
1. TBXA2R up-regulates the activity of GNA13 by binding. PMID 37742189, PMID 31160049
2. TBXA2R up-regulates the activity of GNA14 by binding. PMID 31160049
3. TBXA2R up-regulates the activity of GNA15 by binding. PMID 37742189
4. TBXA2R up-regulates the activity of GNAI1 by binding. PMID 31160049
5. TBXA2R up-regulates the activity of GNAQ by binding. PMID 37742189, PMID 31160049